Organism: Homo sapiens

Ligands in cell-cell communication lists:
1. 24-Hydroxycholesterol: listed by MEBOCOST, MetaLinksDB; metabolite nuclear receptor; metabolite activation; metabolite binding; score 530
2. 27-Hydroxycholesterol: listed by MEBOCOST, MetaLinksDB; metabolite nuclear receptor; metabolite activation; metabolite binding; score 453
3. Desmosterol: listed by MEBOCOST, MetaLinksDB; metabolite nuclear receptor; metabolite activation
4. Desmosterol (made or released through DHCR7): listed by CellChatDB v2, CellPhoneDB v5; Desmosterol signalling; non-protein signaling; Signaling by Cholesterol/Desmosterol; ligand-receptor
5. 17-Epiestriol: listed by MetaLinksDB; metabolite binding; score 393
6. 17-Hydroxyprogesterone: listed by MetaLinksDB; metabolite binding; score 443
7. 17a-Ethynylestradiol: listed by MetaLinksDB; metabolite binding; score 230
8. 22b-Hydroxycholesterol: listed by MetaLinksDB; metabolite activation; metabolite binding; score 561
9. 25-Hydroxycholesterol: listed by MEBOCOST; metabolite nuclear receptor; PMID 20615454
10. 3b-Hydroxy-5-cholenoic acid: listed by MetaLinksDB; metabolite binding; score 235
11. 5b-Dihydrotestosterone: listed by MetaLinksDB; metabolite binding; score 212
12. 9-cis-Retinoic acid: listed by MetaLinksDB; metabolite binding; score 443
13. Aldosterone: listed by MetaLinksDB; metabolite binding; score 408
14. Androstanedione: listed by MetaLinksDB; metabolite binding; score 290
15. Androstenedione: listed by MetaLinksDB; metabolite binding; score 360
16. Androstenol: listed by MetaLinksDB; metabolite binding; score 438; score 485
17. Bexarotene: listed by MetaLinksDB; metabolite binding; score 345
18. Budesonide: listed by MetaLinksDB; metabolite binding; score 322
19. Calcitriol: listed by MetaLinksDB; metabolite binding; score 518
20. Cholic acid: listed by MetaLinksDB; metabolite binding; score 446
21. Crustecdysone: listed by MetaLinksDB; metabolite binding; score 716
22. DHCR7 (7-dehydrocholesterol reductase): listed by OmniPath ligrecextra
23. Danazol: listed by MetaLinksDB; metabolite binding; score 347
24. Desoximetasone: listed by MetaLinksDB; metabolite binding; score 389
25. Dexamethasone: listed by MetaLinksDB; metabolite binding; score 388
26. Dihydrotestosterone: listed by MetaLinksDB; metabolite binding; score 436
27. Epitestosterone: listed by MetaLinksDB; metabolite binding; score 291
28. Estradiol: listed by MetaLinksDB; metabolite binding; score 441
29. Ethynodiol Diacetate: listed by MetaLinksDB; metabolite binding; score 351
30. Flunisolide: listed by MetaLinksDB; metabolite binding; score 294
31. Fluocinonide: listed by MetaLinksDB; metabolite binding; score 437
32. Fluorometholone: listed by MetaLinksDB; metabolite binding; score 249
33. Flurandrenolide: listed by MetaLinksDB; metabolite binding; score 346
34. Fluticasone propionate: listed by MetaLinksDB; metabolite binding; score 385
35. Isoursodeoxycholic acid: listed by MetaLinksDB; metabolite binding; score 393
36. Liothyronine: listed by MetaLinksDB; metabolite binding; score 335
37. Lithocholic acid: listed by MetaLinksDB; metabolite binding; score 562
38. Methyltestosterone: listed by MetaLinksDB; metabolite binding; score 352
39. Mifepristone: listed by MetaLinksDB; metabolite binding; score 604
40. Nandrolone: listed by MetaLinksDB; metabolite binding; score 363
41. Norethindrone: listed by MetaLinksDB; metabolite binding; score 446
42. Oleic acid: listed by MetaLinksDB; metabolite binding; score 563
43. PA(16:0/16:0): listed by MetaLinksDB; metabolite binding; score 484
44. Prednisolone: listed by MetaLinksDB; metabolite binding; score 357
45. Progesterone: listed by MetaLinksDB; metabolite binding; score 482
46. Spironolactone: listed by MetaLinksDB; metabolite binding; score 227
47. Stanozolol: listed by MetaLinksDB; metabolite binding; score 301
48. Sulfate: listed by MetaLinksDB; metabolite binding; score 800
49. Testosterone: listed by MetaLinksDB; metabolite binding; score 423
50. Testosterone Propionate: listed by MetaLinksDB; metabolite binding; score 310
51. all-trans-Retinoic acid: listed by MetaLinksDB; metabolite binding; score 837

Receptor: NR1H3
Protein name: Oxysterols receptor LXR-alpha